Organism: Homo sapiens
Source: PhosphoSitePlus regulatory sites

Modified sites with a known effect (1):
- S202 phosphorylation: SGLLRSAsLASLYNG | function: activity, induced; molecular association, regulation | process: signaling pathway regulation | protein binding: MYD88 (induced) | note: Increase NF-kB activity and regulates TLR4 signaling | PMID 21220426

Protein: LRRFIP2 (LRR binding FLII interacting protein 2)
Protein type: Unknown function
UniProt: Q9Y608
